Pubertal development and regulation
Pubertal development and regulation. Ana Paula Abreu, et al. Lancet Diabetes Endocrinol. ;4(3):254-264. PMC5192018, F3

Tentative model for the metabolic control of GnRH secretion by peripheral metabolic hormonesThe peripheral hormones that transmit metabolic signals to GnRH neurons are shown: leptin, a signal for energy abundance, is a permissivefactor for GnRH secretion. Ghrelin, a putative signal of energy insufficiency, is an inhibitory factor for GnRH secretion. Insulin and IGF-1 have stimulatory effects on the reproductive axis. Dashed line represents proposed pathway. FSH=follicle-stimulating hormone. GnRH=gonadotropin-releasing hormone. GnRHR=gonadotropin-releasing hormone receptor. IGF-1=insulin-like growth factor 1. KISS1=kisspeptin. KISS1R=kisspeptin receptor. LH=luteinising hormone. +=stimulatory effect. –=inhibitory effect.

Automatic matches of the figure's words to Homo sapiens gene names (unchecked): KISS1, GNRHR, IGF1
